viridicatin biosynthesis

Organisms with evidence: Aspergillus nidulans
Source: MetaCyc
The source copy stores no step order; order and directions below are inferred from shared metabolites.

Identifier: PWY-7704
Pathway class: Alkaloid Biosynthesis
Expected taxonomic range: Fungi

Steps:
1. S-adenosyl-L-methionine + 2 ATP + anthranilate + L-phenylalanine => cyclopeptine + 2 AMP + 2 diphosphate + S-adenosyl-L-homocysteine + 2 H+ (EC 6.3.2.40; RXN-13989)
   enzyme: cyclopeptine synthetase, gene not recorded; activated by ammonium; inhibited by methanol
   enzyme: cyclopeptine synthetase, gene not recorded
   enzyme: cyclopeptine synthetase [Emericella nidulans], encoded by AsqK
2. cyclopeptine + 2-oxoglutarate + oxygen => dehydrocyclopeptine + succinate + CO2 + H2O (EC 1.14.20; RXN-16976)
   enzyme: cyclopeptine oxygenase, gene not recorded (protein 4'-methoxycyclopenine synthase)
   enzyme: cyclopenin dioxygenase [Emericella nidulans], encoded by AsqJ
3. dehydrocyclopeptine + 2-oxoglutarate + oxygen => (-)-cyclopenine + succinate + CO2 (EC 1.14.11; RXN-16977)
   enzyme: dehydrocyclopeptine oxygenase, gene not recorded (protein 4'-methoxycyclopenine synthase)
   enzyme: cyclopenin dioxygenase [Emericella nidulans], encoded by AsqJ
4. (-)-cyclopenine => viridicatin + methyl isocyanate + H+ (EC 4.1.99.r; RXN-16978)
   enzyme: viridicatin synthase, gene not recorded
5. methyl isocyanate + H2O + H+ => methylamine + CO2 (RXN-23354; spontaneous)

Genes (2): AsqK, AsqJ
